Glycolysis in Alkaliphilus oremlandii (strain OhILAs) (Clostridium oremlandii (strain OhILAs))

Class: Carbohydrate degradation

Sub-pathway: D-glyceraldehyde 3-phosphate and glycerone phosphate from D-glucose
Step 3 of 4: ATP-dependent 6-phosphofructokinase, gene pfkA (Clos_0585), UniProt A8MLY0, EC 2.7.1.11
  beta-D-fructose 6-phosphate + ATP = beta-D-fructose 1,6-bisphosphate + ADP + H(+) [RHEA:16109]
  Cofactors: Mg(2+)
  Regulation: Allosterically activated by ADP and other diphosphonucleosides, and allosterically inhibited by phosphoenolpyruvate.
  Location: Cytoplasm
  Evidence for the pathway: by sequence model

Sub-pathway: D-glyceraldehyde 3-phosphate from glycerone phosphate
Step 1 of 1: Triosephosphate isomerase, gene tpiA (Clos_0971), UniProt A8MFY0, EC 5.3.1.1
  D-glyceraldehyde 3-phosphate = dihydroxyacetone phosphate [RHEA:18585]
  Location: Cytoplasm
  Evidence for the pathway: by sequence model

Sub-pathway: pyruvate from D-glyceraldehyde 3-phosphate
Step 4 of 5: Enolase, gene eno (Clos_0973), UniProt A8MFY2, EC 4.2.1.11
  (2R)-2-phosphoglycerate = phosphoenolpyruvate + H2O [RHEA:10164]
  Cofactors: Mg(2+)
  Location: Cytoplasm. Secreted. Cell surface
  Evidence for the pathway: by sequence model
